# Trichloroethanol <=> Chloral
KEGG reaction R09149

Equation:
Trichloroethanol <=> Chloral

Compounds:
  Trichloroethanol (C07490, C2H3Cl3O)
  Chloral (C14866, C2HCl3O)

Substrate-product pairs:
  Trichloroethanol / Chloral (RC00725)

Pathways:
  Chloroalkane and chloroalkene degradation (map00625)
  Microbial metabolism in diverse environments (map01120)

Enzymes:
  (EC 1.1.-.-)

Comment:
  dehydrogenase
  The conversion from chloral to chloral hydrate occurs spontaneously. (see R07101)
